Pathway figure: Th17 cells: Effector T cells with inflammatory properties
Paper: Th17 cells: Effector T cells with inflammatory properties. Thomas Korn, et al. Semin Immunol. ;19(6):362-371. PMC2839934, F2
Text mining of the figure suggests these Homo sapiens genes: CXCL13, CXCL6, PPBP, CXCL9, CXCL10, CXCL2, TGFB1, TGFB2, CXCL11, CXCL14, CXCL1, CXCL5, TGFB3, NELFCD, PF4, IL6, CXCL3, CXCL8, CXCL12, IL17A, IL12A, IL12B

Caption: Antigen specific T cells are primed in secondary lymphoid tissue and driven into the Th17 developmental pathway in the presence of IL-6 and TGF-β. Sources of TGF-β are other T cells like Foxp3-expressing regulatory T cells (Treg) or Th3 cells. Similarly, antigen specific T cells are committed to the Th1 subset in the presence of IFN-γ and IL-12. Activated Th17 cells are among the first to infiltrate the target organ. By induction of chemokines, secondary waves of inflammatory cells like mononuclear cells and Th1 cells are attracted into the inflamed tissue. Both IL-17 produced by Th17 cells and IFN-γ produced by Th1 cells may act on myeloid cells to induce their effector functions that eventually lead to tissue damage. Whereas Th17 cells are prone to apoptosis, Th1 cells might finally be suppressed by T-reg cells that accumulate in the target organ and thus induce the resolution of inflammation.
